MNXR194225: reaction in the MetaNetX namespace

Reaction: L-leucine + a fatty acid = an N-(fatty acyl)-L-leucine + H2O
Not balanced or not checked.
Compounds:
- L-leucine (MNXM1106761; chebi:57427), C6H13NO2, charge 0, SMILES CC(C)C[C@H]([NH3+])C(=O)[O-]
- a fatty acid (MNXM1371144; chebi:28868), CO2*, charge -1, SMILES [*]C(=O)[O-]
- an N-(fatty acyl)-L-leucine (MNXM1133205; chebi:149740), C7H11NO3*, charge -1, SMILES [*]C(=O)N[C@@H](CC(C)C)C(=O)[O-]
- H2O (WATER; mnx:WATER), H2O, charge 0, SMILES [H]O[H]

The same reaction in each source database:
- Rhea 64200: an N-(fatty acyl)-L-leucine + H2O = L-leucine + a fatty acid
